Sauraur_010100013873 regulon
Staphylococcus aureus subsp. aureus USA300_TCH1516, Abasy Atlas

Targets (23):
- dltA (USA300HOU_0893), D-alanine--D-alanyl carrier protein ligase
- Sauraur_010100010651, D-alanine transfer protein DltD
- Sauraur_010100010656, D-alanine--poly(phosphoribitol) ligase
- Sauraur_010100012374, urease accessory protein
- Sauraur_010100012354, urease accessory protein UreE
- Sauraur_010100012339, urease gamma subunit
- Sauraur_010100012359, urease accessory protein UreF
- Sauraur_010100012704, repressor of toxins Rot
- Sauraur_010100012349, urease alpha subunit
- Sauraur_010100010666, long-chain-fatty-acid--CoA ligase
- dltC (USA300HOU_0895), D-alanine--poly(phosphoribitol) ligase subunit 2
- Sauraur_010100010661, membrane bound O-acyl transferase MBOAT family protein
- ureB (USA300HOU_2270), urease subunit beta
- ureC (USA300HOU_2271), urease subunit alpha
- ureA (USA300HOU_2269), urease subunit gamma
- ureF (USA300HOU_2273), urease accessory protein UreF
- ureG (USA300HOU_2274), urease accessory protein UreG
- ureD (USA300HOU_2275), urease accessory protein UreD
- ureE (USA300HOU_2272), urease accessory protein UreE
- USA300HOU_0896, D-alanine transfer protein DltD
- USA300HOU_0894, D-alanine transfer protein DltB
- Sauraur_010100012344, urease beta subunit
- USA300HOU_1753, repressor of toxins Rot
